Organism: Homo sapiens
Modification: phosphorylation

Substrates and sites (the sources may list a subunit or partner of the modifying enzyme):
1. AIRE: Thr68 [PhosphoSite, RLIMS-P, Sparser; PMID 17997173]; Ser156 [PhosphoSite, RLIMS-P, Sparser; PMID 17997173]
2. AKT1: Ser473 [HPRD, NCI-PID, PhosphoSite, REACH, RLIMS-P, SIGNOR, Sparser, phosphoELM; PMID 15262962, 18439899, 20013032, 28209968, 28450160, 28515473, 29562639, 30065170]
3. ASF1A: Ser192 [PhosphoSite, Sparser; PMID 33503415]
4. ATM: Ser1987 [REACH, SIGNOR; PMID 32832608]
5. CASP2: Ser139 [PhosphoSite, SIGNOR; PMID 19203584]
6. CDKN1B: Ser140 [PhosphoSite]
7. CDS1: Thr68 [KEA; PMID 10973490]
8. CHEK2: Thr68 [HPRD, KEA, PhosphoSite, REACH, RLIMS-P, SIGNOR, Sparser, phosphoELM; PMID 10973490, 17570479, 15668230, 20599567, 23380594, 24492479, 24844881, 25550082, 28750002, 33607997]; Thr383 [KEA, PhosphoSite; PMID 12805407]; Thr387 [KEA, PhosphoSite; PMID 12805407]; Thr426 [HPRD, PhosphoSite, phosphoELM]; Thr430 [HPRD, PhosphoSite, phosphoELM]
9. DCLRE1C: Ser503 [PhosphoSite, SIGNOR; PMID 16874298]; Ser516 [HPRD, PhosphoSite, SIGNOR, Sparser; PMID 16600297]; Ser534 [HPRD, PhosphoSite]; Ser538 [HPRD, PhosphoSite]; Ser548 [PhosphoSite]; Ser553 [HPRD, PhosphoSite]; Ser645 [HPRD, PhosphoSite, SIGNOR; PMID 16600297]
10. EGR1: Ser301 [PhosphoSite, REACH; PMID 34562454]
11. ESR1: Ser118 [REACH, RLIMS-P, SIGNOR, Sparser; PMID 20219974, 23850489]
12. FH: Thr236 [PhosphoSite, SIGNOR, Sparser; PMID 26237645, 29991493, 31111444]
13. FUS: Thr7 [PhosphoSite]; Thr11 [PhosphoSite]; Thr19 [PhosphoSite]; Ser26 [PhosphoSite]; Ser30 [PhosphoSite]; Ser42 [PhosphoSite]; Ser54 [PhosphoSite]; Ser61 [PhosphoSite]; Thr68 [PhosphoSite]; Ser84 [PhosphoSite]; Ser87 [PhosphoSite]; Ser112 [PhosphoSite]; Ser117 [PhosphoSite]; Ser131 [PhosphoSite]; Ser142 [PhosphoSite]
14. GOLPH3: Thr143 [PhosphoSite, REACH, SIGNOR, Sparser; PMID 24485452, 25550082, 25634214, 25691054, 28213314, 28942352, 32023813]; Thr148 [PhosphoSite, REACH, SIGNOR, Sparser; PMID 24485452, 25691054, 28942352, 32023813]
15. H1-2: Thr146 [PhosphoSite, RLIMS-P, SIGNOR, Sparser; PMID 22249259]
16. H2AX: Thr137 [HPRD, PhosphoSite, RLIMS-P; PMID 20356835]; Ser140 [HPRD, PhosphoSite, REACH, RLIMS-P, Sparser, phosphoELM; PMID 17923115, 19014481, 19781914, 20192759, 20205745, 20368801, 20461094, 20493860, 21283714, 21514376, 21930799, 22192883, 22819196, 22972376, 23166506, 23355489, 23678292, 23916969, 23972723, 24893124, 25072018, 25168287, 25269479, 26314960, 26578593, 27332952, 27551505, 27919340, 30735199, 33167404, 33673439]
17. HNRNPU: Ser59 [HPRD, PhosphoSite, RLIMS-P, SIGNOR, Sparser, phosphoELM; PMID 19351595, 25030905, 25986610, 27303920]
18. HOXA11: Ser98 [PhosphoSite]; Thr119 [PhosphoSite]
19. HSP90AA1: Thr5 [HPRD, KEA, PhosphoSite, SIGNOR; PMID 2507541]; Thr7 [HPRD, KEA, PhosphoSite, SIGNOR, dbPTM, phosphoELM; PMID 2507541]; Thr127 [HPRD, KEA; PMID 2507541]; Thr129 [HPRD, KEA; PMID 2507541]
20. IGFBP3: Ser183 [PhosphoSite]; Ser189 [PhosphoSite]
21. IKBKG: Ser43 [PhosphoSite, SIGNOR, Sparser; PMID 31932854]
22. IRF3: Thr135 [PhosphoSite, SIGNOR; PMID 11867762]
23. JUN: Ser249 [HPRD, KEA, PhosphoSite, SIGNOR, phosphoELM; PMID 1516134, 19413330, 17570479, 8464713]
24. LIG4: Thr650 [HPRD, KEA, PhosphoSite, RLIMS-P, SIGNOR, Sparser, phosphoELM; PMID 15194694, 15941674]; Ser668 [SIGNOR, Sparser; PMID 15194694, 15941674]; Ser672 [RLIMS-P, SIGNOR, Sparser; PMID 15194694, 15941674]
25. MCC: Ser118 [PhosphoSite, SIGNOR; PMID 21779472]; Ser120 [PhosphoSite, SIGNOR; PMID 21779472]
26. MED1: Thr1457 [PhosphoSite, Sparser; PMID 23850489]
27. NABP2: Ser134 [PhosphoSite, RLIMS-P, Sparser; PMID 28448822, 30996823]
28. NFKB1: Ser20 [PhosphoSite]
29. NHEJ1: Ser55 [PhosphoSite]; Ser132 [PhosphoSite]; Thr223 [PhosphoSite]; Ser245 [PhosphoSite, REACH, SIGNOR, Sparser; PMID 18644470, 21037856, 23442139, 29562639]; Ser251 [PhosphoSite]; Ser263 [PhosphoSite]; Thr266 [PhosphoSite]
30. NR3C1: Ser508 [HPRD, KEA, SIGNOR, phosphoELM; PMID 17570479, 9038175]; Ser509 [HPRD, KEA, phosphoELM; PMID 9038175]
31. PDX1: Thr11 [PhosphoSite, SIGNOR; PMID 16166097]
32. PELP1: Ser1033 [PhosphoSite]
33. PNKP: Ser114 [PhosphoSite, REACH, SIGNOR, Sparser; PMID 21824916, 23433795, 24000320, 29807321, 32970693]; Ser126 [PhosphoSite, REACH, RLIMS-P, SIGNOR, Sparser; PMID 21824916, 23433795, 24000320, 29807321, 32970693]
34. PNPT1: Ser776 [PhosphoSite, RLIMS-P, SIGNOR, Sparser; PMID 22815474, 23830194]
35. POLL: Thr204 [PhosphoSite, REACH, SIGNOR; PMID 28109743]
36. POLR2A: Ser1616 [PhosphoSite, phosphoELM]; Ser1621 [PhosphoSite]
37. POU2F1: Ser78 [PhosphoSite]; Ser81 [PhosphoSite]; Ser85 [PhosphoSite]; Ser88 [PhosphoSite]; Ser92 [PhosphoSite]; Thr100 [PhosphoSite]; Ser101 [PhosphoSite]; Ser104 [PhosphoSite]; Ser108 [PhosphoSite]; Ser111 [PhosphoSite]; Ser115 [PhosphoSite]; Thr123 [PhosphoSite]; Ser141 [PhosphoSite]; Ser143 [PhosphoSite]; Ser147 [PhosphoSite]; Thr162 [PhosphoSite]; Ser164 [PhosphoSite]; Ser166 [PhosphoSite]; Ser167 [PhosphoSite]; Ser170 [PhosphoSite]; Thr185 [PhosphoSite]; Ser190 [PhosphoSite]; Thr226 [PhosphoSite, SIGNOR; PMID 9368058]; Ser232 [PhosphoSite, SIGNOR; PMID 9368058]; Thr249 [PhosphoSite]; Ser255 [PhosphoSite]
38. POU5F1: Ser93 [PhosphoSite, Sparser; PMID 33565603]; Ser111 [PhosphoSite, Sparser; PMID 33565603]
39. PPARGC1A: Ser636 [SIGNOR; PMID 36696363]
40. PRKAG1: Ser192 [PhosphoSite, SIGNOR; PMID 31983282]; Thr284 [PhosphoSite, SIGNOR; PMID 31983282]
41. [this protein]: Ser2056 [KEA, PhosphoSite, REACH, RLIMS-P, SIGNOR, Sparser, phosphoELM; PMID 15677476, 16567133, 16603769, 17189255, 18559621, 18957425, 19071136, 19893054, 20065038, 20205745, 20617180, 20824055, 21083655, 21188139, 21567185, 21576354, 21679440, 22404984, 23337116, 23897887, 24282534, 24371269, 24714417, 24844881, 25223785, 25332688, 25749521, 26065416, 26221070, 26578593, 26716839, 26922091, 27248324, 29088817, 31101667, 32868446]; Thr2609 [HPRD, KEA, PhosphoSite, REACH, RLIMS-P, SIGNOR, Sparser, phosphoELM; PMID 12186630, 16565220, 18077418, 18691976, 19651622, 15258142, 15302935, 15507430, 15677476, 12231622, 16874298, 17189255, 19893054, 24021630, 24844881, 25223785, 26460618, 28107384, 32868446]; Ser2612 [HPRD, KEA, PhosphoSite, RLIMS-P, SIGNOR, phosphoELM; PMID 12186630, 16565220, 18077418, 19415658, 19651622, 15258142, 15302935, 15677476, 25223785]; Thr2620 [HPRD, KEA, SIGNOR, phosphoELM; PMID 12186630, 15258142, 15677476]; Ser2624 [HPRD, KEA, RLIMS-P, SIGNOR; PMID 12186630, 15258142, 15677476, 19893054, 27187356]; Thr2638 [HPRD, KEA, PhosphoSite, SIGNOR, phosphoELM; PMID 12186630, 16565220, 18077418, 15258142, 15302935, 15677476]; Thr2647 [HPRD, KEA, PhosphoSite, RLIMS-P, SIGNOR, phosphoELM; PMID 12186630, 16565220, 18077418, 15258142, 15302935, 15677476, 12649176, 19103741, 22592045, 24844881]; Ser3205 [HPRD, KEA, PhosphoSite, RLIMS-P, SIGNOR; PMID 15302935, 18452278, 18669648, 18691976, 20068231, 12186630, 15258142, 15677476, 17081983, 24844881]; Thr3950 [KEA, PhosphoSite, RLIMS-P, SIGNOR; PMID 17158925, 17189255, 24844881]
42. RAG2: Ser365 [PhosphoSite]
43. RPA2: Ser4 [HPRD, KEA, PhosphoSite, REACH, RLIMS-P, Sparser, phosphoELM; PMID 9295339, 18289945, 22057367, 22977173, 23319600, 23677613, 23684611, 24819595, 30030458]; Ser8 [HPRD, KEA, PhosphoSite, REACH, RLIMS-P, Sparser, phosphoELM; PMID 9295339, 18289945, 21731742, 22057367, 22977173, 23684611, 24819595, 30030458]; Ser11 [HPRD, KEA, PhosphoSite, SIGNOR, phosphoELM; PMID 18669648, 9295339]; Ser12 [HPRD, KEA, PhosphoSite, RLIMS-P, SIGNOR, Sparser, phosphoELM; PMID 9295339, 22977173]; Ser13 [HPRD, KEA, PhosphoSite, SIGNOR, phosphoELM; PMID 18669648, 9295339]; Thr21 [HPRD, KEA, PhosphoSite, RLIMS-P, SIGNOR, Sparser, dbPTM, phosphoELM; PMID 14872059, 9139719, 9295339, 15060176, 29875999, 21558276]; Ser23 [HPRD, PhosphoSite, phosphoELM]; Ser29 [HPRD, PhosphoSite, phosphoELM]; Ser33 [HPRD, KEA, PhosphoSite, REACH, RLIMS-P, SIGNOR, dbPTM, phosphoELM; PMID 17570479, 9139719, 9295339, 22977173, 23684611]
44. SOX2: Ser251 [PhosphoSite, REACH, Sparser; PMID 34193614]
45. SRF: Ser435 [HPRD, KEA, PhosphoSite, SIGNOR, phosphoELM; PMID 8407951, 17570479]; Ser446 [HPRD, KEA, PhosphoSite, RLIMS-P, SIGNOR, phosphoELM; PMID 8407951, 17570479]
46. TDP1: Ser81 [HPRD, PhosphoSite, SIGNOR, Sparser; PMID 19851285, 24493735, 26421495, 29718323]
47. TGM2: Thr162 [PhosphoSite, REACH]
48. TOP1: Ser10 [PhosphoSite, SIGNOR, Sparser; PMID 28415827]
49. TP53: Ser9 [HPRD, PhosphoSite, Sparser, phosphoELM; PMID 15177184]; Ser15 [HPRD, KEA, PhosphoSite, REACH, RLIMS-P, SIGNOR, Sparser, phosphoELM; PMID 10673501, 11551930, 11709713, 9765199, 10446957, 11875057, 12091386, 17570479, 7862459, 10196661, 10358069, 11042698, 11483158, 15381073, 16397295, 22355272, 22444248, 22504299, 22726545, 24503238, 24657168, 25168287, 25937999, 27130668, 28102346, 28145533, 32660118, 33924934, 8502477, 9363941, 9561848, 9885574]; Thr18 [HPRD, KEA, PhosphoSite, RLIMS-P, phosphoELM; PMID 10747897, 10951572, 11709713, 11883897, 10606744, 10673501, 11551930, 15355354]; Ser20 [HPRD, KEA, PhosphoSite, REACH, Sparser, phosphoELM; PMID 10673501, 11551930, 11709713, 10801407, 11875057, 12111733, 12242661, 12548019, 15254178, 15489221, 24886358, 32660118]; Ser33 [HPRD, KEA, PhosphoSite, RLIMS-P, phosphoELM; PMID 11483158, 11709713, 12064478, 16552184, 9372954]; Ser37 [HPRD, KEA, PhosphoSite, REACH, RLIMS-P, Sparser, phosphoELM; PMID 10673501, 11709713, 11483158, 17570479, 24503238, 24886358, 27130668, 9561848, 12959929, 15381073]; Ser46 [HPRD, PhosphoSite, RLIMS-P, Sparser, phosphoELM; PMID 15381073]
50. USF1: Ser262 [PhosphoSite, Sparser; PMID 19303849, 20817607, 23219531, 26490400, 29453899]
51. VCP: Ser784 [HPRD, PhosphoSite, phosphoELM]
52. VIM: Ser56 [HPRD, PhosphoSite, phosphoELM]; Ser430 [HPRD, PhosphoSite, phosphoELM]; Ser459 [HPRD, PhosphoSite, RLIMS-P, Sparser, phosphoELM; PMID 24282534]
53. WRN: Ser319 [PhosphoSite, RLIMS-P; PMID 24429382]; Ser440 [HPRD, PhosphoSite, REACH, SIGNOR, phosphoELM; PMID 24429382, 29043077, 33718381]; Ser467 [PhosphoSite, REACH, RLIMS-P, SIGNOR; PMID 24429382, 29043077, 33718381]
54. XPA: Ser173 [HPRD, KEA, PhosphoSite; PMID 16540648]; Ser196 [HPRD, KEA, PhosphoSite, phosphoELM; PMID 16540648]
55. XRCC1: Ser371 [PhosphoSite, RLIMS-P, dbPTM; PMID 16397295]
56. XRCC4: Ser260 [KEA, PhosphoSite, REACH, RLIMS-P, Sparser, dbPTM, phosphoELM; PMID 17570479, 15941674, 25391321, 26666690, 30247612, 15177042]; Ser304 [KEA, PhosphoSite, phosphoELM; PMID 17570479]; Ser320 [HPRD, KEA, PhosphoSite, REACH, RLIMS-P, Sparser, dbPTM, phosphoELM; PMID 17570479, 26666690, 30247612, 15177042]; Ser327 [HPRD, PhosphoSite, RLIMS-P, SIGNOR, phosphoELM; PMID 26774286]; Ser328 [HPRD, PhosphoSite, SIGNOR, phosphoELM; PMID 26774286]
57. XRCC5: Ser577 [KEA, PhosphoSite, dbPTM, phosphoELM; PMID 10026262, 15941674]; Ser580 [KEA, PhosphoSite, dbPTM, phosphoELM; PMID 10026262, 15941674, 17570479]; Thr715 [KEA, PhosphoSite, Sparser, phosphoELM; PMID 10026262, 15941674]
58. XRCC6: Ser6 [HPRD, PhosphoSite, phosphoELM]; Ser27 [PhosphoSite, SIGNOR; PMID 26337656]; Ser33 [PhosphoSite, SIGNOR; PMID 26337656]; Ser51 [PhosphoSite, dbPTM; PMID 9362500]
59. YBX1: Thr89 [SIGNOR; PMID 36475703]

Enzyme: PRKDC
Protein name: DNA-dependent protein kinase catalytic subunit